A biochemical reaction

Equation
L-Tryptophan + NAD+ + H2O <=> Indolepyruvate + Ammonia + NADH + H+

Compounds
H2O (C00001, H2O)
NAD+ (C00003, C21H28N7O14P2)
NADH (C00004, C21H29N7O14P2)
Ammonia (C00014, NH3)
L-Tryptophan (C00078, C11H12N2O2)
H+ (C00080, H)
Indolepyruvate (C00331, C11H9NO3)

Substrate-product pairs
NAD+ / NADH (RC00001)
L-Tryptophan / Indolepyruvate (RC00006)

Pathways
Tryptophan metabolism (map00380)
Metabolic pathways (map01100)

This reaction is L-tryptophan:NAD+ oxidoreductase (deaminating).
KEGG reaction R00675

Enzymes
tryptophan dehydrogenase (EC 1.4.1.19)

Orthologs
tryptophan dehydrogenase (K28781)

Comment
see R00676 (NADPH)

Cross-references
RHEA: 13476
